Relations of Homo sapiens ATP13A2 in Comparative Toxicogenomics Database, through Pathway Commons
This database curates links between chemicals and genes. Its gene-to-gene pairs are inferred by rule, often only because both genes are linked to the same chemical, so the cited papers may not show a direct effect.

ATP13A2 catalyses a step that precedes the step catalysed by IL1B [PMID 22265822].
ATP13A2 changes the state of ATP5PF [PMID 15949477, 22265822]; BCL2 [PMID 17136320, 22265822]; BID [PMID 19464277, 22265822, 23660334]; CASP3 [PMID 19464277, 22265822, 23660334, 26884717]; IL2 [PMID 22265822, 22429591]; MMP2 [PMID 11929863, 17561096, 22265822]; PARP1 [PMID 22265822, 24100277]; PRNP [PMID 19697239, 22265822]; PTK2 [PMID 16124896, 17888894, 19464277, 22265822, 22440610, 22710416 and 2 more]; TP53 [PMID 17136320, 22265822, 22886373].
ATP13A2 controls consumption of ethanol [PMID 22265822].
ATP13A2 controls production of reactive oxygen species [PMID 22265822].
ATP13A2 is affected by 2-palmitoylglycerol [PMID 37199045]; FR900359 [PMID 37730182]; Lactic Acid [PMID 30851411]; N(alpha)-methyl-L-tryptophan [PMID 31054353]; acrolein [PMID 32699268]; acrylamide [PMID 32763439]; aflatoxin B1 [PMID 19770486, 22100608]; all-trans-retinoic acid [PMID 33167477]; alpha-pinene [PMID 32699268]; aristolochic acid A [PMID 33212167]; benzo[a]pyrene [PMID 27901495, 30157460, 32234424]; benzo[e]pyrene [PMID 30157460]; dieldrin [PMID 31068361]; doxorubicin [PMID 29803840]; gold molecular entity [PMID 34973136]; iron dichloride [PMID 35984750]; lead(0) [PMID 28903495]; methapyrilene [PMID 30157460]; ozone [PMID 32699268]; paracetamol [PMID 29067470]; sodium arsenite [PMID 29319823, 34032870]; sulforaphane [PMID 26833863]; sunitinib [PMID 31533062]; valproic acid [PMID 23179753, 29154799]; volatile organic compound [PMID 32699268].